Caption: Introductory cartoons. (a) The organization of IS607 and its proposed transposition pathway. IS607 and related mobile DNA elements encode a serine transposase, TnpA2, and a second protein of unknown function, TnpB. The transposon ends are cartooned as green triangles. Excision creates a circular intermediate (NDF Grindley, personal communication) and reseals the original host DNA backbone. The circle can then integrate into a new location on the original DNA molecule, or, as cartooned, a new target DNA molecule (blue). (b) Sequences of the IS607 and ISC1904 ends. The deduced overlap dinucleotide at the host DNA/IS element junction (the crossover site) is in bold and underlined (blue); the small repeats that may be specific binding sites for the transposase are in bold (red), and other repeats are underlined (green). The latter repeats may be too far from the crossover dinucleotide for one protomer to interact with both motifs, and could play some other (regulatory?) role. The flanking host DNA sequences (lower case) are different at all insertion sites, and show little obvious pattern. (c) Domain organization of serine recombinases. The conserved catalytic domain of serine recombinases is always found at the N-terminus, except in serine transposases of the IS607 family, which have a MerR-family DNA binding domain at the N-terminus. “Canonical” serine recombinases, which include the resolvases and invertases, have a small C-terminal helix-turn-helix DNA binding domain. “Large” serine recombinases, which include bacteriophage integrases and some transposases, have a much larger C-terminal region that contains two DNA binding domains [].
Paper: A proposed mechanism for IS607-family serine transposases. Martin R Boocock, et al. Mob DNA. 2013;4:24-24. PMC4058570, F1
Pathway figure: Introductory cartoons
